Text mining of the figure suggests these Homo sapiens genes: GABRA3, SMPD1, GABRB3, GABRR3, GABRA1, GABRE, PLCB3, GABRD, PLCB1, PLCB2, GABRB2, GABRA2, GABRG3, GABRP, GABRA4, PLCB4, GLA, GABRQ, GABRG1, GABRA5, GABRG2, GABRA6, GABRB1, GABRR2, GABRR1

Caption: Schematic drawings of GABAB receptor (GABABR)–mediated synthesis of IP3 and intracellular Ca2+signaling under (A) basal or (B) Gq-coupled receptor activation in human airway smooth muscle. (A) The Gβγ subunit, dissociated from the GABAB receptor, activates PLC-β, which hydrolyzes phosphatidylinositol 4,5-bisphosphate (PIP2) into 1,2-diacylglycerol (DAG) and IP3. IP3 binds to IP3 receptors (IP3R) located on the sarcoplasmic reticulum (SR). The activation of IP3 receptors results in an efflux of Ca2+ into the cytosol, which induces airway smooth muscle (ASM) contraction. (B) Activation of the GABAB receptor potentiates the Gq-coupled receptor–mediated synthesis of IP3 and intracellular Ca2+signaling. Hypothetically, two mechanisms are involved: (1) the Gβγ subunit, dissociated from the GABAB receptor, directly activates PLC-β; and (2) the GABAB receptor provides the Gβγ subunit directly to the Gq-coupled receptor, which facilitates activation of the Gqsignaling pathway.
Paper: Gi-Coupled γ-Aminobutyric Acid–B Receptors Cross-Regulate Phospholipase C and Calcium in Airway Smooth Muscle. Kentaro Mizuta, et al. Am J Respir Cell Mol Biol. 2011 Dec;45(6):1232-1238. PMC3262669, F7
Pathway figure: Schematic drawings of GABAB receptor (GABABR)–mediated synthesis of IP3 and intracellular Ca2+signaling under (A) basal or (B) Gq-coupled receptor activation in human airway smooth muscle
